Pathway figure: Revised model of the CLC transporter mechanism
Paper: Revealing an outward-facing open conformational state in a CLC Cl–/H+ exchange transporter. Chandra M Khantwal, et al. eLife. 2016;5:e11189. PMC4769167, F12

Caption: (A) CLC transporter cycle. The OFoccluded state (1) undergoes a conformational change to OFopen (2). This step is pH-dependent but may be promoted by protonation of residues other than Gluex (see Discussion). Two Cl- ions leave (3) and then entry of the protonated Gluex into the permeation pathway (4) facilitates H+-transfer to the inside (via Gluin, ) (5). Conformational change to the inward-facing state (6) allows 2 Cl- ions to enter from the intracellular side, knocking Gluex out of the pathway (7). The cycle is reversible, with protonation favoring conformational change to the OFopen state. (B) Channel-like CLC states. The crystal structure of channel-like ClC-ec1 reveals a narrow constriction at the extracellular-gate region, depicted at left. However, results here demonstrate that the major conformation adopted in solution more closely resembles the OFopen state (equilibrium shifted to right). This finding is consistent with the high Cl- throughput observed in channel-like ClC-ec1.DOI: http://dx.doi.org/10.7554/eLife.11189.027
